13-Acetoxysarcocrassolide induces apoptosis in human hepatocellular carcinoma cells through mitochondrial dysfunction and suppression of the PI3K/AKT/mTOR/p70S6K signalling pathway
13-Acetoxysarcocrassolide induces apoptosis in human hepatocellular carcinoma cells through mitochondrial dysfunction and suppression of the PI3K/AKT/mTOR/p70S6K signalling pathway. Chang-Min Hsu, et al. Pharm Biol. 2022;60(1):2276-2285. PMC9704080, F8

13-Acetoxysarcocrassolide induces apoptosis in HA22T and HepG2 cells through mitochondria dysfunction and inhibition of the PI3K/AKT/mTOR/p70S6 pathway.

Possible Homo sapiens genes, matched automatically to the figure's text: BAD, BAX, MTOR
